Organism: Homo sapiens

Complexes listed under this subunit:
- [this subunit] x2 [PDB; PDB:5cc0, PDB:2c7a, PDB:3kba, PDB:3d90, PDB:3zr7, PDB:2w8y, PDB:1a28, PDB:3hq5]

Subunit: PGR